AGPAT5
Type: protein
Organism: Homo sapiens
Identifier: Q9NUQ2
Protein name: 1-acyl-sn-glycerol-3-phosphate acyltransferase epsilon

Targets:
- AGPAT5 up-regulates phosphatidic acid (small molecule) by chemical modification. PMID 21173190
- AGPAT5 down-regulates the quantity of 1-acyl-sn-glycerol 3-phosphate(2-) (small molecule) by chemical modification. PMID 21173190